Equation: (5Z,8Z,11Z,14Z,17Z)-eicosapentaenoate = (5Z,7E,9E,14Z,17Z)-icosapentaenoate
Left side:
- (5Z,8Z,11Z,14Z,17Z)-eicosapentaenoate [all-cis-5,8,11,14,17-icosapentaenoate]: CHEBI:58562; formula C20H29O2, charge -1; SMILES CC/C=C\C/C=C\C/C=C\C/C=C\C/C=C\CCCC(=O)[O-]
Right side:
- (5Z,7E,9E,14Z,17Z)-icosapentaenoate: CHEBI:60025; formula C20H29O2, charge -1; SMILES CC/C=C\C/C=C\CCC/C=C/C=C/C=C\CCCC(=O)[O-]
Reaction SMILES (left to right): CC/C=C\C/C=C\C/C=C\C/C=C\C/C=C\CCCC(=O)[O-]>>CC/C=C\C/C=C\CCC/C=C/C=C/C=C\CCCC(=O)[O-]
Status: approved, chemically balanced.

Enzymes curated in Swiss-Prot (1 proteins, 1 organisms):
- Ptilota filicina (Red alga): (Q8W257; experimental; PMID:7803384, PMID:9062129)

Literature: PMID:8575565, PMID:7803384, PMID:9062129, PMID:12054482

Enzyme classification: EC 5.3.3.13, polyenoic fatty acid isomerase
Gene Ontology function: GO:0034016 polyenoic fatty acid isomerase activity
Cross-references: MetaCyc 5.3.3.13-RXN; KEGG R06502
Rhea entry RHEA:14889.
